RHEA:20321: 1-piperideine-2-carboxylate/1-pyrroline-2-carboxylate reductase [NAD(P)H]

Enzyme classification: EC 1.5.1.1, 1-piperideine-2-carboxylate/1-pyrroline-2-carboxylate reductase [NAD(P)H]; EC 1.5.1.49, 1-pyrroline-2-carboxylate reductase [NAD(P)H]
Equation: L-proline + NAD(+) = 1-pyrroline-2-carboxylate + NADH + H(+)
Left side:
- L-proline [L-proline zwitterion]: CHEBI:60039; formula C5H9NO2, charge 0; SMILES O=C([O-])[C@@H]1CCC[NH2+]1
- NAD(+) [NAD(1−)]: CHEBI:57540; formula C21H26N7O14P2, charge -1; SMILES NC(=O)c1ccc[n+]([C@@H]2O[C@H](COP(=O)([O-])OP(=O)([O-])OC[C@H]3O[C@@H](n4cnc5c(N)ncnc54)[C@H](O)[C@@H]3O)[C@@H](O)[C@H]2O)c1
Right side:
- 1-pyrroline-2-carboxylate [1-pyrroline-2-carboxylic acid zwitterion]: CHEBI:39785; formula C5H7NO2, charge 0; SMILES O=C([O-])C1=[NH+]CCC1
- NADH [NADH(2−)]: CHEBI:57945; formula C21H27N7O14P2, charge -2; SMILES NC(=O)C1=CN([C@@H]2O[C@H](COP(=O)([O-])OP(=O)([O-])OC[C@H]3O[C@@H](n4cnc5c(N)ncnc54)[C@H](O)[C@@H]3O)[C@@H](O)[C@H]2O)C=CC1
- H(+) [hydron]: CHEBI:15378; formula H, charge 1; SMILES [H+]
Reaction SMILES (left to right): O=C([O-])[C@@H]1CCC[NH2+]1.NC(=O)C1=CC=C[N+]([C@@H]2O[C@H](COP(=O)([O-])OP(=O)([O-])OC[C@H]3O[C@@H](N4C=NC5=C4N=CN=C5N)[C@H](O)[C@@H]3O)[C@@H](O)[C@H]2O)=C1>>O=C([O-])C1=[NH+]CCC1.NC(=O)C1=CN([C@@H]2O[C@H](COP(=O)([O-])OP(=O)([O-])OC[C@H]3O[C@@H](N4C=NC5=C4N=CN=C5N)[C@H](O)[C@@H]3O)[C@@H](O)[C@H]2O)C=CC1.[H+]
Status: approved, chemically balanced.
Cross-references: MetaCyc PYRROLINE-2-CARBOXYLATE-REDUCTASE-RXN; KEGG R01246

Enzymes curated in Swiss-Prot (19 proteins, 17 organisms):
- Agrobacterium fabrum (strain C58 / ATCC 33970) (Agrobacterium tumefaciens (strain C58)): Atu4676, Delta(1)-pyrroline-2-carboxylate reductase (Q7CVK1; experimental; PMID:24980702)
- Ancylobacter novellus (strain ATCC 8093 / DSM 506 / JCM 20403 / CCM 1077 / IAM 12100 / NBRC 12443 / NCIMB 10456) (Starkeya novella): Snov_0154, Delta(1)-pyrroline-2-carboxylate reductase (D7A0Y0; experimental; PMID:25608448)
- Azospirillum brasilense: lhpI, Delta(1)-pyrroline-2-carboxylate/Delta(1)-piperideine-2-carboxylate reductase (V5YW53; experimental; PMID:24649405)
- Bacillus cereus (strain ATCC 10987 / NRS 248): BCE_0995, Delta(1)-pyrroline-2-carboxylate reductase (Q73CR9; experimental; PMID:24980702)
- Bacillus cereus (strain ATCC 14579 / DSM 31 / CCUG 7414 / JCM 2152 / NBRC 15305 / NCIMB 9373 / NCTC 2599 / NRRL B-3711): BC_0906, Delta(1)-pyrroline-2-carboxylate reductase (Q81HB0; experimental; PMID:24980702)
- Bacillus cereus (strain ZK / E33L): arcB, Delta(1)-pyrroline-2-carboxylate reductase (Q63FA5; experimental; PMID:24980702)
- Bacillus thuringiensis subsp. konkukian (strain 97-27): arcB, Delta(1)-pyrroline-2-carboxylate reductase (Q6HMS8; experimental; PMID:24980702)
- Burkholderia ambifaria (strain ATCC BAA-244 / DSM 16087 / CCUG 44356 / LMG 19182 / AMMD) (Burkholderia cepacia (strain AMMD)): Bamb_3766, Delta(1)-pyrroline-2-carboxylate reductase 2 (Q0B953; experimental; PMID:24980702); Bamb_3547, Delta(1)-pyrroline-2-carboxylate reductase 1 (Q0B9S2; experimental; PMID:24980702)
- Burkholderia multivorans (strain ATCC 17616 / 249): ocd, Delta(1)-pyrroline-2-carboxylate reductase 1 (A9AKH1; experimental; PMID:24980702); ybiC, Delta(1)-pyrroline-2-carboxylate reductase 2 (A9ALD3; experimental; PMID:24980702)
- Colwellia psychrerythraea (strain 34H / ATCC BAA-681) (Vibrio psychroerythus): lhpI, Delta(1)-pyrroline-2-carboxylate reductase (Q485R8; experimental; PMID:24649405, PMID:24980702)
- Paracoccus denitrificans (strain Pd 1222): Pden_1185, Delta(1)-pyrroline-2-carboxylate reductase (A1B196; experimental; PMID:24980702)
- Pseudomonas fluorescens (strain ATCC BAA-477 / NRRL B-23932 / Pf-5): PFL_1416, Delta(1)-pyrroline-2-carboxylate reductase (Q4KGT8; experimental; PMID:24980702)
- Bos taurus (Bovine): CRYM, Ketimine reductase mu-crystallin (Q2KHX6; physiological direction right-to-left; by similarity)
- Homo sapiens (Human): CRYM, Ketimine reductase mu-crystallin (Q14894; physiological direction right-to-left; curator inference)
- Macropus fuliginosus (Western gray kangaroo) (Kangurus fuliginosus): CRYM, Ketimine reductase mu-crystallin (Q28488; physiological direction right-to-left; by similarity)
- Mus musculus (Mouse): Crym, Ketimine reductase mu-crystallin (O54983; physiological direction right-to-left; by similarity)
- Rattus norvegicus (Rat): Crym, Ketimine reductase mu-crystallin (Q9QYU4; physiological direction right-to-left; by similarity)

Literature: PMID:24980702, PMID:25608448, PMID:24649405
